aurodox biosynthetic gene cluster from Streptomyces sp. ATCC 21386 (MIBiG BGC0002650)

Organism: Streptomyces sp. ATCC 21386 (NCBI taxon 2699428)
Biosynthetic class: PKS; NRPS, Type I
Locus: JAAVVL010000001.1, positions 4233864-4318177. Evidence linking the locus to the compound: Heterologous expression; Knock-out studies
Annotation: completeness unknown, quality questionable, entry retired (Missing gene annotations).

Compounds
- aurodox

References: doi:10.1101/2022.02.14.480342